Type: antibody, approved drug

Targets:
programmed cell death 1 (CD279) (antibody, binding; pKd 8.3; monkey)
programmed cell death 1 (CD279) [PDCD1] (antibody, binding; pKd 8.8; human)

Ligand: retifanlimab